Modified Montmorillonite Improved Growth Performance of Broilers by Modulating Intestinal Microbiota and Enhancing Intestinal Barriers, Anti-Inflammatory Response, and Antioxidative Capacity
Modified Montmorillonite Improved Growth Performance of Broilers by Modulating Intestinal Microbiota and Enhancing Intestinal Barriers, Anti-Inflammatory Response, and Antioxidative Capacity. Qi Wang, et al. Antioxidants (Basel). 2022 Sep;11(9):1799. PMC9495330, F13

MMT supplementation improved the growth performance of broilers by modulating intestinal microbiota, enhancing the intestinal barrier function, and improving inflammatory response, which might be mediated by inhibiting the TLRs/MAPK/NF-κB signaling pathway, and antioxi-dative capacity mediated by the Nrf2/HO-1 signaling pathway. ↑ Arrows indicate the effect of stimulation; ↓ Arrows indicate the effect of suppression.

Possible Homo sapiens genes, matched automatically to the figure's text: CAT, TLR2, TRAF6, MYD88, TLR4
